Automatic matches of the figure's words to Homo sapiens gene names (unchecked): AR, HLA-DRB1, GK6P, FER, RERE

Caption: KEGG map of genes involved in the metabolism of chitine identified in Paenibacillus pasadenensis strain R16. Colored elements highlight genes present in the genome of strain R16.
Paper: Hybrid genome assembly and annotation of Paenibacillus pasadenensis strain R16 reveals insights on endophytic life style and antifungal activity. Alessandro Passera, et al. PLoS One. 2018;13(1):e0189993. PMC5774705, F3
Pathway figure: Hybrid genome assembly and annotation of Paenibacillus pasadenensis strain R16 reveals insights on endophytic life style and antifungal activity
